Biotin biosynthesis in Pelobacter propionicus (strain DSM 2379 / NBRC 103807 / OttBd1)

Class: Cofactor biosynthesis

Member: 8-amino-7-oxononanoate synthase, gene bioF (Ppro_2093), UniProt A1AQT1, EC 2.3.1.47
  6-carboxyhexanoyl-[ACP] + L-alanine + H(+) = (8S)-8-amino-7-oxononanoate + holo-[ACP] + CO2 [RHEA:42288]
  Cofactors: pyridoxal 5'-phosphate
  Evidence for the pathway: by sequence model

Sub-pathway: biotin from 7,8-diaminononanoate
Step 2 of 2: Biotin synthase, gene bioB (Ppro_1175), UniProt A1AN77, EC 2.8.1.6
  (4R,5S)-dethiobiotin + (sulfur carrier)-SH + 2 reduced [2Fe-2S]-[ferredoxin] + 2 S-adenosyl-L-methionine = (sulfur carrier)-H + biotin + 2 5'-deoxyadenosine + 2 L-methionine + 2 oxidized [2Fe-2S]-[ferredoxin] [RHEA:22060]
  Cofactors: [4Fe-4S] cluster, [2Fe-2S] cluster
  Evidence for the pathway: by sequence model
